1,3-beta-D-Glucan(n-1) (cpd15303) in ModelSEED biochemistry

formula C12H22O11, charge 0, mass 342.0

Formed in:
- H2O + 1,3-beta-Glucan <=> D-Glucose + 1,3-beta-D-Glucan(n-1) (rxn12867)
Consumed in:
- UDP-glucose + 1,3-beta-D-Glucan(n-1) <=> UDP + 1,3-beta-Glucan (rxn12948)